Possible life cycle of SARS‐CoV‐2 and potential intervention strategy
Potential therapeutic targets and promising drugs for combating SARS‐CoV‐2 . Hong Zhou, et al. Br J Pharmacol. 2020 Jul;177(14):3147-3161. PMC7267399, FIGURE 2

Possible life cycle of SARS‐CoV‐2 and potential intervention strategy. Diagram showing the possible transmission, infection, and pathogenesis cycle of SARS‐CoV‐2. In the infection phase, SARS‐CoV‐2 attaches to the cellular receptor via the spike (S) protein or the transmembrane glycoprotein CD147 to enter the host cell by the endosomal pathway. At this point, the S protein is activated and cleaved by transmembrane protease serine 2 (TMPRSS2) to trigger membrane fusion. Then, SARS‐CoV‐2 releases its nucleocapsid into the cytoplasm to induce translation of ORF1a/b into the large replicase polyproteins 1a (pp1a) and pp1ab and replicates its genomic RNA. Subsequently, pp1a and pp1ab produce various non‐structural proteins (nsps), in which the RNA‐dependent RNA polymerase (RdRP), papain‐like protease (PLpro), and 3C‐like protease (3CLpro) are encoded. These replicases synthesize the full‐length negative‐sense antigenome template to produce new genomic RNA and further form the assembled virion, which is then released into the extracellular space by exocytosis. Uncontrolled replication promotes SARS‐CoV‐2 infection, leading to immune disturbances and inflammatory cytokine storms and eventually resulting in multiorgan functional damage, particularly in the lungs

Possible Homo sapiens genes, matched automatically to the figure's text: ACE2, TMPRSS2, PPIA
